Flumazenil
organism not stated, Comparative Toxicogenomics Database, MeSH D005442

Interactions in context:
- Flumazenil inhibits the reaction [hispidulin promotes the reaction [gamma-Aminobutyric Acid results in increased activity of [GABRA1 protein binds to GABRB2 protein binds to GABRG2 protein]]] (PMID 15231642)
- Flumazenil binds to and results in decreased activity of TSPO protein (PMID 10723632, 16272187, 2171449)
